ZDB-PUB-200108-24 march5 Drer
GO-CAM causal activity model. Organism: Danio rerio.

Activities:
1. activity of marchf5 [mutant phenotype: PMID 31910335]
   is causally upstream of or within convergent extension [mutant phenotype: PMID 31910335]

Gene products: marchf5